Metabolic Remodeling in Iron-deficient Fungi
Metabolic Remodeling in Iron-deficient Fungi. Caroline C. Philpott, et al. Biochim Biophys Acta. ;1823(9):1509-1520. PMC3348335, F1

α-IPM synthesis occurs in the mitochondrion, although a small amount of Leu4 is present in the cytosol. Leucine allosterically inhibits IPM synthase (Leu4/9). α-IPM activates the transcription factor Leu3. Enzymes boxed in red contain Fe-S clusters. Deletion of Leu2 leads to accumulation of α-IPM. AALD, active acetaldehyde; PYR, pyruvate; AL, acetolactate; DHIV, α,β-dihydroxyisovalerate; KIV, α-ketoisovalerate; α-IPM, α-isopropylmalate; β-IPM, β-isopropylmalate; KIC, α-ketoisocaproate. Based on [].

Text mining of the figure suggests these Homo sapiens genes: CD7, CD8A, CD8B, DLEU2, DLEU1, CD5, CD4, PRRC2A
